Organism: Homo sapiens
Category: Metabolite Pathway / Signaling

Description:
Bile acids are synthesized in the liver and stored in the gallbladder. After eating, bile acids are released from the gallbladder into the small intestine. The majority of bile acids are transported back to the liver, but some may then escape enterohepatic circulation to enter systemic circulation. The bile acids, deoxycholic acid (DCA) and chenodeoxy cholic acid (CDCA), may interact with gap junction proteins to cross the blood-brain barrier. Bile acids are endogenous ligands for farnesoid X receptor (FXR) and G-protein coupled BA receptor 1 (TGR5) and once they have crossed the blood brain barrier, the bile acids may interact with these receptors. FXR is a regulator of secretion and transport of bile acids. TGR5 receptor activation increases cAMP synthesis and activates the mitogen-activated protein kinase (MAPK) pathway. TGR5 regulates the use of energy and is a target of interest for metabolic disorders.

Steps:
1. Transport: Bile Acid [Cytosol] => Bile Acid [Extracellular Space]; transporter: Ileal sodium/bile acid cotransporter (SLC10A2)
2. Transport: Bile Acid <=> Bile Acid [Extracellular Space]; spontaneous
3. Transport: Bile Acid => Bile Acid [Extracellular Space]; transporter: Solute carrier organic anion transporter family member 1A2 (SLCO1A2)
4. Transport: Bile Acid => Bile Acid [Cytoplasm]; transporter: Multidrug resistance-associated protein 4 (ABCC4)

Regulation:
Bile Acid  activates (+) G-protein coupled bile acid receptor 1 (GPBAR1)
Bile Acid  activates (+) Bile acid receptor (NR1H4)

Proteins:
Ileal sodium/bile acid cotransporter (SLC10A2, Q12908); Bile acid receptor (NR1H4, Q96RI1); G-protein coupled bile acid receptor 1 (GPBAR1, Q8TDU6); Solute carrier organic anion transporter family member 1A2 (SLCO1A2, P46721); Multidrug resistance-associated protein 4 (ABCC4, O15439)

Metabolites:
Bile Acid

References:
PMID 29163019, PMID 29339445, PMID 18300232, PMID 9661885, PMID 12105214, PMID 12419312, PMID 12524422, PMID 12044878, PMID 12062799, PMID 14702039

Pathway: Bile Acid Direct Signalling Pathway (1) (SMP0086608, PW087627)